One subsystem of iIS312, a genome-scale metabolic model of Trypanosoma cruzi Dm28c: 2 reactions and 2 genes.

- L-Glutamate 5-phosphate + H+ + NADPH <=> L-Glutamate 5-semialdehyde + NADP+ + Phosphate in the cytosol. Glutamate-5-semialdehyde dehydrogenase (EC 1.2.1.41), encoded by TCDM_02659. Rhea 19541, 19543; KEGG R03313; MetaNetX MNXR99896.
- Agmatine + H2O => Putrescine + Urea in the cytosol. Agmatinase (EC 3.5.3.11), encoded by TCDM_10701. Rhea 13929, 13931; KEGG R01157; MetaNetX MNXR95554.

Genes: TCDM_02659, TCDM_10701

Subsystem: *Urea Cycle